MNXR169719: (R)-2-hydroxyglutarate--pyruvate transhydrogenase

Reaction: (R)-2-hydroxyglutarate + oxaloacetate = 2-oxoglutarate + (R)-malate
Mass and charge balanced.
Compounds:
- (R)-2-hydroxyglutarate (MNXM1094088; chebi:15801), C5H6O5, charge -2, SMILES O=C([O-])CC[C@@H](O)C(=O)[O-]
- oxaloacetate (MNXM46; chebi:16452), C4H2O5, charge -2, SMILES O=C([O-])CC(=O)C(=O)[O-]
- 2-oxoglutarate (MNXM1368744; chebi:16810), C5H4O5, charge -2, SMILES O=C([O-])CCC(=O)C(=O)[O-]
- (R)-malate (MNXM1608; chebi:15588), C4H4O5, charge -2, SMILES O=C([O-])C[C@@H](O)C(=O)[O-]
EC numbers: 1.1.99.40 ((R)-2-hydroxyglutarate--pyruvate transhydrogenase)

The same reaction in each source database:
- MetaCyc RXN-18433: (R)-2-hydroxyglutarate + oxaloacetate <=> 2-oxoglutarate + (R)-malate
- Rhea 51612: (R)-2-hydroxyglutarate + oxaloacetate = (R)-malate + 2-oxoglutarate
- ModelSEED rxn47593: Oxaloacetate + (R)-2-Hydroxyglutarate = 2-Oxoglutarate + D-Malate
